A glycan

Properties:
- Mass: 956.9
- Composition: (Gal)2 (GalNAc)1 (Glc)1 (Neu)1

The glycan described above: GM1-lyso
KEGG glycan G02237
Also called: (Gal)2 (GalNAc)1 (Glc)1 (Neu)1

Cross-references:
- CCSD
- GlyTouCan: G26384MA
- JCGGDB: JCGG-STR009306
